Pathway figure: Targeted components of the MAPK and AKT signaling cascades by small-molecule inhibitors in cancer
Paper: A Comprehensive Review on MAPK: A Promising Therapeutic Target in Cancer. Cornelia Braicu, et al. Cancers (Basel). 2019 Oct;11(10):1618. PMC6827047, Figure 3
Automatic matches of the figure's words to Homo sapiens gene names (unchecked): MTOR, PDK1, PTEN, BRAF

Caption: Targeted components of the MAPK and AKT signaling cascades by small-molecule inhibitors in cancer. Effective targeting of the pathway intermediates is an efficient tactic in the case of constitutively activated signaling cascades, such as the MAPK pathway in cancer. Successful inhibition of a step in the cascade impairs the downstream progression of the pathway and its overall aberrant function. Combinations of inhibitors or multi-targeting molecules are being investigated, as they might provide more efficient manipulation of the entire signaling pathway. (MAPK: mitogen-activated protein kinase AKT: v-akt murine thymoma viral oncogene homolog 1).
